ergosta-5,7-dienol (cpd35810) in ModelSEED biochemistry

formula C28H46O, charge 0, mass 398.671; SMILES CC(C)[C@@H](C)CC[C@@H](C)[C@H]1CC[C@H]2C3=CC=C4C[C@@H](O)CC[C@]4(C)[C@H]3CC[C@]12C; InChIKey ZKQRGSXITBHHPC-VVQHAZRASA-N

Synonyms: (3beta)-ergosta-5,7-dien-3-ol; 22,23-dihydroergosterol; 24-methylcholesta-5,7-dien-3-beta-ol; 24S-methylcholesta-5,7-dien-3beta-ol; 5,7-ergostadienol; Delta(5,7)-ergostadien-3beta-ol; delta(5,7)-Ergostadienol; dihydroergosterol

MetaCyc CPD-14894; ChEBI 66918

Formed in:
- NADPH + H+ + Ergosterol => NADP + ergosta-5,7-dienol (rxn43781)
- O2 + 2 H+ + 2 FERROCYTOCHROME-B5 + ergost-7-enol <=> 2 H2O + 2 FERRICYTOCHROME-B5 + ergosta-5,7-dienol (rxn46108)
Consumed in:
- NADPH + O2 + H+ + ergosta-5,7-dienol => 2 H2O + NADP + 5-Dehydroepisterol (rxn50259)
- NADPH + O2 + H+ + ergosta-5,7-dienol => 2 H2O + NADP + Ergosterol (rxn50260)